Curated chemical-gene interactions, Comparative Toxicogenomics Database
Organism: organism not stated

The compound affects the activity of protein:
- P2RY2 (PMID 22514656)

Interactions in context:
- [[the compound affects the activity of P2RY2 protein] which results in increased secretion of Calcium] affects the reaction [CFTR protein mutant form affects the transport of Calcium] (PMID 22514656)
- the compound inhibits the reaction [CFTR protein mutant form affects the transport of Calcium] (PMID 22514656)
- [the compound affects the activity of P2RY2 protein] which results in increased secretion of Calcium (PMID 22514656)

Compound: denufosol tetrasodium (MeSH C465279)
